Pathway figure: JAK/STAT-mediated regulation of PD-L1 expression in breast cancer: Molecular mechanisms and implications for immunotherapy
Paper: JAK/STAT-mediated regulation of PD-L1 expression in breast cancer: Molecular mechanisms and implications for immunotherapy. Hua Sang, et al. iScience. 2026 Mar 20;29(3). PMC12996710, F3
Automatic matches of the figure's words to Homo sapiens gene names (unchecked): HMGB3, TINCR, VGLL4, USP15, KIR2DL4, HLA-G, USP20, STAT3

Caption: JAK/STAT and PD-L1 axis in the tumor immune microenvironment of anti-PD-1 therapyA schematic overview of interactions and signaling events between tumor cells and immune cells, including NK cells, CD8+ T cells, γδ Treg cells, and dendritic cells, in the context of immune checkpoint blockade inhibitors of PD-1/PD-L1 for breast cancer. Tumor cell-intrinsic factors encompass IFN-γ-driven JAK/STAT signaling pathways that increase PD-L1 expression and promote adaptive resistance to anti-PD-1 immunotherapy. For example, HMGB3 overexpression attenuates STAT1 activation and promotes STAT3 signaling, thereby contributing to adaptive resistance to anti-PD-1 therapy by modulating IFN-γ-induced cytotoxicity and ferroptosis inhibition. TINCR also mediates immune evasion in tumor cells by promoting PD-L1 expression via dual nuclear and cytoplasmic mechanisms, including miR-199a-5p suppression and USP20 stabilization. USP15 stabilizes VGLL4 and inhibits STAT3 phosphorylation, thereby decreasing PD-L1 transcription. Immune cell-intrinsic factors also modulate responses to anti-PD-L1 therapy. In CD8+ T cells, IL-6R-driven STAT3 activation skews them toward less differentiated phenotypes with impaired effector functions. In another CD8+ T cell pathway, IL-10 receptor signaling also supports maintenance of a memory-like T cell subset. NK cells provide a mechanism of trastuzumab efficacy through ADCC involving CD16, and NK cell activity is inhibited through HLA-G on tumor cells binding to KIR2DL4 receptors on NK cells, which JAK/STAT also controls. γδ Treg cells cause DC senescence and dysfunction through STAT3-dependent PD-L1 upregulation, which causes a reduction in antigen presentation
